# CoREST-HDAC complex

Organism: Homo sapiens
Source: CORUM
Cell line: HeLa cells
Purification: anti bait coimmunoprecipitation
Reference: PMID 11171972

Herpes simplex virus (HSV)-1 protein ICP0 binds to CoREST and disrupts the binding of HDAC1 to the CoREST-REST complex to block CoREST-mediated silencing of viral genes (PMID:15897453).

Subunits (7):
- HDAC1 (histone deacetylase 1): Histone deacetylase 1
- HDAC2 (histone deacetylase 2): Histone deacetylase 2
- HMG20B (high mobility group 20B): SWI/SNF-related matrix-associated actin-dependent regulator of chromatin subfamily E member 1-related
- KDM1A (lysine demethylase 1A): Lysine-specific histone demethylase 1A
- PHF21A (PHD finger protein 21A): PHD finger protein 21A
- RCOR1 (REST corepressor 1): REST corepressor 1
- ZNF217 (zinc finger protein 217): Zinc finger protein 217

Functions: nucleus; DNA topological change; protein deacetylation; modulation by virus of host process; negative regulation of DNA-templated transcription; chromosome organization; defense response to virus
